menaquinol-9 biosynthesis (MetaCyc pathway; reactions matched in BKMS-react)

1. S-adenosyl-L-methionine + demethylmenaquinol-9 = menaquinol-9 + S-adenosyl-L-homocysteine + H+
   enzyme: demethylmenaquinone methyltransferase (EC 2.1.1.163) [Escherichia coli K-12 ubiE; Bacillus subtilis subsp. subtilis str. 168 menG]
   note: natural substrates
   ids: MetaCyc RXN-9205
Gene names in square brackets are Swiss-Prot proteins with that EC number.